Pathway figure: Simplified representation of fruit primary metabolism
Paper: Putting primary metabolism into perspective to obtain better fruits. Bertrand Beauvoit, et al. Ann Bot. 2018 Jun;122(1):1-21. PMC6025238, F1

Caption: Simplified representation of fruit primary metabolism. Major primary pathways and compounds involved in fruit growth and quality are represented. Sucrose and amino acids represent the major imported pools. Sucrose is first metabolized via sugar metabolism, which produces starch and precursors of cell wall components, and the major antioxidant ascorbate. A large fraction of sucrose and/or hexoses is stored in the vacuole. Hexose phosphates, which are intermediates of sucrose metabolism, are degraded via glycolysis to release energy and yield precursors of the TCA cycle and fatty acid metabolism. Alternatively, hexose phosphates are metabolized via the pentose phosphate pathway, which yields precursors of nucleotides and specialized metabolites. The TCA cycle coupled to respiration releases energy and provides precursors for amino acid synthesis. Imported amino acids, of which glutamine, glutamate, aspartate and asparagine are often the dominant forms, provide nitrogen and carbon skeletons for the synthesis of further amino acids. The major compounds that mainly influence fruit quality are in bold. Abbreviations: P, phosphate; UDP, uridine diphosphate; acetyl-CoA, acetyl-coenzyme A.
